Pathway figure: Physiological and pathological consequences of gasdermin (GSDM) membrane localization
Paper: Gasdermins: multifunctional effectors of membrane permeabilization across cellular compartments. Eleonora Margheritis, et al. FEBS J. 2025 Aug 10;292(22). PMC12631165, F2
Text mining of the figure suggests these Homo sapiens genes: HMGB1, NINJ1, CGAS, GSDMA, GSDMB, GSDMC, GSDMD, GSDME

Caption: Physiological and pathological consequences of gasdermin (GSDM) membrane localization. Upon activation, GSDMs localize at different cellular membranes. At the plasma membrane (PM), GSDMs mediate the extracellular release of danger‐associated molecular patterns (DAMPs), immunomodulators and ion fluxes, including calcium (Ca2+) influx and potassium (K+) efflux, that orchestrate several cellular responses. The extracellular release of cytokines and alarmins through GSDM pores serves as a powerful trigger of inflammation and adaptive immunity and plays a significant role in activating anti‐tumor immunity for tumor suppression. Calcium intake exhibits a dual role: Intracellular calcium is important for the induction of lysosomal exocytosis thereby triggering the release of antimicrobial factors and acid sphingomyelinase (ASM) to activate the ASM‐mediated membrane repair mechanism counteracting cell death. Cytosolic calcium can also activate ninjurin‐1 (NINJ1) thereby triggering complete cell lysis. Subcellular localization of GSDMs is emerging as a significant initiator of organellar dysfunction and alterations. At the mitochondria, GSDM pores induce mitochondrial reactive oxygen species (mtROS) production and allow the release of mitochondria content, including cytochrome c (Cytc) and mitochondrial DNA (mtDNA), while inducing activation of different cell death pathways. At the endoplasmic reticulum (ER), GSDM pore formation mediates further calcium mobilization responsible for cytosolic translocation of nuclear High mobility group box 1 (HMGB1) and induces ER stress thereby initiating apoptosis in cancer cells. GSDM localization at the lysosomes has controversial effects of either inhibiting lysosomal maturation and exocytosis or inducing the cGAS‐STING pathway upon pore formation of mitochondria‐lysosome‐related organelle (MLROs) formed upon fusion of mitochondrial‐derived vesicles (MDVs) with lysosomes. At the nucleus, inactive GSDMs act as potent transcription regulators, while active proteins are responsible for HMGB1 secretion. Inflammatory pathways triggered by GSDM‐induced membrane alterations play a critical role in immune responses to infection and the activation of anti‐tumor immunity. However, excessive or chronic GSDM activation is linked to a range of inflammatory disorders, including alopecia, diabetes, inflammatory bowel disease (IBD), systemic sclerosis (SS), cytokine release syndrome (CRS), and tumor progression
